pristinol synthase
EC 4.2.3.182
Class: Lyases > Carbon-oxygen lyases > Acting on phosphates
Systematic name: (2E,6E)-farnesyl-diphosphate diphosphate-lyase [cyclizing, (+)-(2S,3R,9R)-pristinol-forming]

[Reaction]
(2E,6E)-farnesyl diphosphate + H2O = (+)-(2S,3R,9R)-pristinol + diphosphate

[Reactions in KEGG]
trans,trans-Farnesyl diphosphate + H2O <=> (+)-(2S,3R,9R)-Pristinol + Diphosphate (R11847)

[Substrates]
(2E,6E)-farnesyl diphosphate; H2O

[Products]
(+)-(2S,3R,9R)-pristinol; diphosphate

[Comment]
Isolated from the bacterium Streptomyces pristinaespiralis.

[Orthologs]
pristinol synthase (K23045)

[History]
EC 4.2.3.182 created 2017

[References]
Klapschinski TA et al. Pristinol, a Sesquiterpene Alcohol with an Unusual Skeleton from Streptomyces pristinaespiralis. Angew Chem Int Ed Engl 55:10141-4 (2016) PMID:27403888
